Regulated entity: LIG3
Type: protein
Organism: Homo sapiens
Identifier: P49916
Protein name: DNA ligase 3

Curated causal relations that act on it:
- CDK2 (Cyclin-dependent kinase 2) down-regulates LIG3 by phosphorylation at Ser210 (TTTGQVTsPVKGASF).
  Evidence (PMID 17040896; Homo sapiens): Dna ligase iii_ is specifically phosphorylated in replicating cells by the cell cycle kinase cdk2. However, in response to oxidative dna damage, dna ligase iii_ is dephosphorylated in a pathway that is dependent upon the dna damage-activated, phosphatidylinositol 3-phosphate (pi3)1-related kinase atm.